# ICE2 (interactor of little elongation complex ELL subunit 2)

Organism: Homo sapiens
Source: CollecTRI2
Regulator class: candidate transcription cofactor
Content: signed links from curated resources and from text mining of abstracts (ExTRI2); counts in brackets are statements of an increase or a decrease

Targets with no sign in the literature, given a positive sign by the database's default rules (1):
- TOP2A (DNA topoisomerase II alpha): ExTRI2; PMID 10405635
